Kinetic measurements of one enzymatic reaction
Homo sapiens: aldehyde dehydrogenase (NAD+) (EC 1.2.1.3). Source: Kinetics and Specificity of Human Liver Aldehyde Dehydrogenases toward Aliphatic, Aromatic, and Fused Polycyclic Aldehydes (PMID 8605195).
  - forward direction; tissue liver; pH 9.5, 25 °C; Km(5-Nitro-1-naphthaldehyde) 1.1e-08 ± 5e-09 M, kcat 0.55 ± 0.08333 s^-1
Homo sapiens: aldehyde dehydrogenase (NAD+) (EC 1.2.1.3), ALDH2 (P05091). Source: Kinetics and Specificity of Human Liver Aldehyde Dehydrogenases toward Aliphatic, Aromatic, and Fused Polycyclic Aldehydes (PMID 8605195).
  - forward direction; tissue liver; pH 9.5, 25 °C; kcat 0.8333 ± 0.3333 s^-1, Km(5-Nitro-1-naphthaldehyde) 4e-08 ± 2e-10 M

Reaction: NAD+ + H2O + 5-Nitro-1-naphthaldehyde <-> NADH + H+ + 5-Nitro-1-naphthoate (SABIO-RK)